Model Pathway for Acyl-CoA Conversion in Cuticle Lipid Metabolism.Long-chain acyl-CoAs serve as substrates in the synthesis of cuticle lipids ()
Cloning and Characterization of the WAX2 Gene of Arabidopsis Involved in Cuticle Membrane and Wax Production. Xinbo Chen, et al. Plant Cell. 2003 May;15(5):1170-1185. PMC153724, Figure 10

Model Pathway for Acyl-CoA Conversion in Cuticle Lipid Metabolism.Long-chain acyl-CoAs serve as substrates in the synthesis of cuticle lipids (). The wax2 mutation primarily blocks the synthesis of aldehydes and their metabolites, suggesting that WAX2 may function in acyl-CoA reduction. wax2's cuticle membrane disruption and the WAX2 protein's homology with hydroxylases suggest that WAX2 also may be required for cutin synthesis.
